FabR regulon
Actinobacillus pleuropneumoniae serovar 7 str. AP76, RegPrecise 3

Biological process: Fatty acid biosynthesis
Effector: Unsaturated acyl-ACP; Unsaturated acyl-CoA
Regulator family: TetR
Regulator locus tag: APP7_1488
Regulog: FabR - Pasteurellales
Regulator type: Transcription factor
Regulation mode: repressor
Size: 2 genes in 2 operons
Method: comparative genomics reconstruction; positions are relative to the first gene's start codon

Regulated operons:
- fabA. Site: AGCGAACAGTTGTTCGCT at -98 (score 5.5). Genes: fabA (APP7_1976): 3-hydroxydecanoyl-[acyl-carrier-protein] dehydratase (EC 4.2.1.60).
- lcfH. Site: AGCGAACAGTTGTAAGCT at -41 (score 5.6). Genes: lcfH (APP7_1520): putative long-chain-fatty-acid--CoA ligase.
